Organism: Lacticaseibacillus paracasei (strain ATCC 334 / BCRC 17002 / CCUG 31169 / CIP 107868 / KCTC 3260 / NRRL B-441) (Lactobacillus paracasei)

Sub-pathway: 2-dehydro-3-deoxy-D-gluconate from pectin
Step 4 of 5: 4-deoxy-L-threo-5-hexosulose-uronate ketol-isomerase, gene kduI (LSEI_2671), UniProt Q034I2, EC 5.3.1.17
  5-dehydro-4-deoxy-D-glucuronate = 3-deoxy-D-glycero-2,5-hexodiulosonate [RHEA:23896]
  Cofactors: Zn(2+)
  Evidence for the pathway: by sequence model

Pathway: pectin degradation (glycan metabolism) in Lacticaseibacillus paracasei (strain ATCC 334 / BCRC 17002 / CCUG 31169 / CIP 107868 / KCTC 3260 / NRRL B-441) (Lactobacillus paracasei).
